Type: complex
Organism: Homo sapiens

Curated causal relations that act on it:
1. CDC34 (Ubiquitin-conjugating enzyme E2 R1) up-regulates the activity of [this complex] by binding.
  Evidence (PMID 25425648; Homo sapiens): The ubiquitin-conjugating enzyme Cdc34 and ubiquitin ligase SCF are capable of building polyubiquitin chains onto protein substrates both rapidly and processively; this may be explained at least in part by the atypically fast rate of Cdc34 and SCF association.Here, we use protein cross-linking to demonstrate that the Cdc34-SCF interaction occurs in multiple conformations, where several residues from the Cdc34 acidic tail are capable of contacting a broad region of the SCF basic canyon. Similar patterns of cross-linking are also observed between Cdc34 and the Cul1 paralog Cul2, implicating the same mechanism for the Cdc34-SCF interaction in other members of the cullin-RING ubiquitin ligases.
2. CUL1 (Cullin-1) is a component of [this complex].
  Evidence (PMID 15340381; Homo sapiens): The F-box family of proteins — which are the substrate-recognition components of the Skp1–Cul1–F-box-protein (SCF) ubiquitin ligase — are important players in many mammalian functions.
3. SKP1 (S-phase kinase-associated protein 1) is a component of [this complex].
  Evidence (PMID 15340381; Homo sapiens): The F-box family of proteins — which are the substrate-recognition components of the Skp1–Cul1–F-box-protein (SCF) ubiquitin ligase — are important players in many mammalian functions.
4. SKP2 (S-phase kinase-associated protein 2) is a component of [this complex].
  Evidence (PMID 15340381; Homo sapiens): The F-box family of proteins — which are the substrate-recognition components of the Skp1–Cul1–F-box-protein (SCF) ubiquitin ligase — are important players in many mammalian functions.

Regulated entity: SCF-SKP2
Identifier: SIGNOR-C136
Members: SKP1, SKP2, CUL1